SynGO synapse annotation of Ppp1r1b
Organism: Rattus norvegicus
Type: Gene Ontology causal activity model
Rationale: Using immunocytochemistry and super-resolution STED microscopy, DARP-32 was found to be localized as clusters in dendritic spines of cultured striatal neurons.. Experimental description: "The postsynaptic localization of DARPP-32 in dendritic spines was studied in cultured striatal neurons (derived from E18.5 Sprague dawley rat embryos)"
Gene products: Ppp1r1b

Annotated activities:
1. activity of Ppp1r1b [PMID 24058659]
   occurs in: postsynapse (part of glutamatergic synapse (part of striatum)) [PMID 24058659]